Text mining of the figure suggests these Homo sapiens genes: TG, MMP14, RAB8A

Caption: Model for MT1-MMP intracellular trafficking. The model depicts two main intracellular pathways (I) Rab8-regulated exocytic mobilization of MT1-MMP from a biosynthetic storage compartment induced by collagen engagement in invading cells (II) Constitutive cycling from recycling endosomes in a stationary cell involves MT1-MMP un-engaged in matrix degradation. Additional pathways could involve (III) transport loop between the biosynthetic storage and recycling compartments and (IV) endocytosis targeted to lysosome degradation of surface MT1-MMP involved in collagen degradative activity.
Paper: MT1-MMP proinvasive activity is regulated by a novel Rab8-dependent exocytic pathway. Jose J Bravo-Cordero, et al. EMBO J. 2007 Mar 21;26(6):1499-1510. PMC1829373, F8
Pathway figure: Model for MT1-MMP intracellular trafficking
